Text mining of the figure suggests these Homo sapiens genes: NLRP3, MTOR, IL1B, C3

Caption: Proposed mechanisms by which SGLT2 inhibitors may reduce glomerular hematuria in IgA nephropathy. The tubuloglomerular feedback pathway is supported by clinical trial evidence. Anti-inflammatory mechanisms (NLRP3 inflammasome suppression, NF-κB downregulation, and indirect podocyte protection) are extrapolated from preclinical models of ischemia–reperfusion and diabetic kidney injury (26, 39, 40) and have not been validated in IgAN. FAO, fatty acid oxidation; MAC, membrane attack complex. Created with www.BioGDP.com
Paper: Effect of SGLT2 inhibitors on microscopic hematuria in IgA nephropathy: a review from the perspective of disease activity biomarkers. Junhua Yang, et al. Front Med (Lausanne). 2026 May 29;13(NA). PMC13261633, F2
Pathway figure: Proposed mechanisms by which SGLT2 inhibitors may reduce glomerular hematuria in IgA nephropathy
